Developmental stabilization of stochastic AWC asymmetry
Transcriptional regulation and stabilization of left–right neuronal identity in C. elegans. Bluma J. Lesch, et al. Genes Dev. 2009 Feb 1;23(3):345-358. PMC2648548, F6

Developmental stabilization of stochastic AWC asymmetry. Gene expression patterns in AWCON and AWCOFF across development are shown, along with inferred roles of the initial signaling cascade, the nsy-7 transcriptional regulator, and the odr-1/egl-4 activity-dependent pathway.

Text mining of the figure suggests these Caenorhabditis elegans genes: odr-1, nsy-1, str-2, nsy-7, sek-1
